MNXR171732: reaction in the MetaNetX namespace

Reaction: reduced [flavodoxin] (MNXM1090175) + glycyl-[protein] (MNXM1091190) + S-adenosyl-L-methionine (MNXM1363767) = semiquinone [flavodoxin] (MNXM1090905) + glycin-2-yl radical-[protein] (MNXM1091191) + 5'-deoxyadenosine (MNXM1103313) + L-methionine (MNXM738804)
Not balanced or not checked.
Compounds:
- reduced [flavodoxin] (MNXM1090175; rheaG:10622)
- glycyl-[protein] (MNXM1091190; rheaG:15993)
- S-adenosyl-L-methionine (MNXM1363767; chebi:59789), C15H23N6O5S, charge 1, SMILES C[S+](CC[C@H]([NH3+])C(=O)[O-])C[C@H]1O[C@@H](N2C=NC3=C2N=CN=C3N)[C@H](O)[C@@H]1O
- semiquinone [flavodoxin] (MNXM1090905; rheaG:14480)
- glycin-2-yl radical-[protein] (MNXM1091191; rheaG:15994)
- 5'-deoxyadenosine (MNXM1103313; chebi:17319), C10H13N5O3, charge 0, SMILES C[C@H]1O[C@@H](N2C=NC3=C2N=CN=C3N)[C@H](O)[C@@H]1O
- L-methionine (MNXM738804; chebi:57844), C5H11NO2S, charge 0, SMILES CSCC[C@H]([NH3+])C(=O)[O-]

The same reaction in each source database:
- Rhea 61976: glycyl-[protein] + reduced [flavodoxin] + S-adenosyl-L-methionine = glycin-2-yl radical-[protein] + semiquinone [flavodoxin] + 5'-deoxyadenosine + L-methionine + H(+)
